Relations of Homo sapiens SLC29A1 in Comparative Toxicogenomics Database, through Pathway Commons
This database curates links between chemicals and genes. Its gene-to-gene pairs are inferred by rule, often only because both genes are linked to the same chemical, so the cited papers may not show a direct effect.

SLC29A1 catalyses a step that precedes the step catalysed by ADA [PMID 9396714, 10722669, 11179696, 12381379, 12838422, 14607828 and 5 more].
SLC29A1 changes the state of ADORA1 [PMID 9396714, 11179696, 18404447, 20571079, 21283641, 28041785]; ADORA2A [PMID 9396714, 11179696, 18404447, 21283641, 28041785]; ADORA3 [PMID 9396714, 11179696, 11520205, 18404447, 20571079, 21283641 and 1 more]; AR [PMID 16868479, 17695509, 18383843, 18992248, 25752796]; AREG [PMID 16868479, 17695509, 18383843, 18992248, 20726858]; BID [PMID 9396714, 11179696, 12479703, 12760867, 14750167, 16469385 and 12 more]; CARM1 [PMID 20185188, 34919946]; CASP3 [PMID 9353301, 9396714, 10366666, 11085929, 11179696, 11570579 and 16 more]; CASP8 [PMID 14750167, 16868479, 17695509, 18383843, 18992248]; CASP9 [PMID 9353301, 9396714, 10366666, 11085929, 15726400, 16868479 and 5 more]; CCL2 [PMID 20185188, 36416909]; CCL3 [PMID 20185188, 36416909]; CXCL8 [PMID 16868479, 17695509, 18383843, 18992248, 28007550]; DNMT1 [PMID 16868479, 17695509, 18383843, 18992248, 25189999]; EGFR [PMID 16868479, 17695509, 18383843, 18992248, 20726858]; EIF4E [PMID 20185188, 34919946]; ESR1 [PMID 16868479, 17695509, 18383843, 18992248, 25752796]; GDNF [PMID 9396714, 11179696, 21283641, 28041785, 34070360]; IFNG [PMID 9722937, 20185188]; IL10 [PMID 9722937, 20185188]; IL12A [PMID 9722937, 20185188]; IL12B [PMID 9722937, 20185188, 36416909]; IL1B [PMID 9722937, 20185188]; IL2 [PMID 9722937, 20185188]; IL4 [PMID 9722937, 20185188].
SLC29A1 changes the state of IL6 [PMID 16868479, 17695509, 18383843, 18992248, 28007550]; PARP1 [PMID 15770523, 16868479, 17146438, 17695509, 18383843, 18992248 and 1 more]; PGF [PMID 9396714, 11179696, 21283641, 28041785, 34070360]; PGR [PMID 16868479, 17695509, 18383843, 18992248, 25752796]; PTK2 [PMID 9396714, 11179696, 11570579, 12479703, 12760867, 15476743 and 17 more]; RIPK1 [PMID 9396714, 11179696, 21283641, 24224954, 28041785]; SFN [PMID 16868479, 17695509, 18383843, 18992248, 25189999]; TGFA [PMID 9396714, 11179696, 21283641, 28041785, 34070360]; TNF [PMID 9396714, 9722937, 11179696, 20185188, 21283641, 21538184 and 1 more]; TP53 [PMID 16868479, 17695509, 18383843, 18992248, 20185188, 35435491]; VEGFA [PMID 9396714, 11179696, 20067761, 20185188, 21283641, 28041785 and 1 more].
SLC29A1 has its expression controlled by NOG [PMID 27188386]; TGFB1 [PMID 30165855].
SLC29A1 is affected by (-)-demecolcine [PMID 23649840]; 17beta-estradiol [PMID 19167446, 30165855, 31614463]; 2-[4-[4,4-bis(4-fluorophenyl)butyl]-1-piperazinyl]-N-(2,6-dimethylphenyl)acetamide [PMID 9396714]; 4,4'-sulfonyldiphenol [PMID 31601247]; 5-fluorouracil [PMID 16868479, 18383843]; Arsenic [PMID 25304211]; Arsenic Trioxide [PMID 15894607]; CGP 52608 [PMID 28238834]; CH-223191 [PMID 28655636]; Copper [PMID 20971185]; Enterolactone [PMID 19167446]; N(alpha)-methyl-L-tryptophan [PMID 31054353]; N-benzyloxycarbonyl-L-leucyl-L-leucyl-L-leucinal [PMID 31806706]; N-methyl-4-phenylpyridinium [PMID 24810058]; NBMPR [PMID 9353301, 9396714, 10366666, 11085929, 17695509]; O-methyleugenol [PMID 32234424]; Selenium [PMID 19244175]; Vincristine [PMID 23649840]; Vitamin E [PMID 19244175]; acrolein [PMID 32699268, 32845096]; aflatoxin B1 [PMID 20106945, 22100608, 27153756, 32234424]; all-trans-retinoic acid [PMID 15894607, 23724009, 33167477]; alpha-pinene [PMID 32699268]; aristolochic acid A [PMID 33212167]; atrazine [PMID 22378314].
SLC29A1 is affected by benzo[a]pyrene [PMID 27901495, 32234424]; bis(2-chloroethyl) sulfide [PMID 25102026]; bisphenol A [PMID 30903817, 31601247, 37567409]; cadmium atom [PMID 23369406]; caffeine [PMID 35688186]; calcitriol [PMID 21592394]; cilostazol [PMID 28041785]; cisplatin [PMID 27392435, 27594783]; cobalt dichloride [PMID 19320972, 24386269]; copper(II) sulfate [PMID 19549813]; coumarin [PMID 35688186]; coumestrol [PMID 19167446]; cyclosporin A [PMID 21632981, 25562108]; dilazep [PMID 9353301, 9396714, 11085929]; dipyridamole [PMID 9353301, 9396714, 10366666, 11085929, 11179696, 17167068 and 3 more]; dorsomorphin [PMID 27188386]; doxorubicin [PMID 29803840]; ethanol [PMID 21283641]; fulvestrant [PMID 31601247]; ozone [PMID 32699268, 32845096, 35430440]; paracetamol [PMID 22230336, 33387578]; quercetin [PMID 21632981]; rifampicin [PMID 27199754]; rotenone [PMID 29955902]; sodium arsenite [PMID 34032870].
SLC29A1 is affected by sunitinib [PMID 31533062]; testosterone [PMID 21592394]; ticagrelor [PMID 28041785]; triclosan [PMID 30510588]; urethane [PMID 28818685]; valproic acid [PMID 26272509, 27188386]; volatile organic compound [PMID 32699268]; zidovudine [PMID 24292225].
SLC29A1 is in a complex with RORA.